Curated chemical-gene interactions, Comparative Toxicogenomics Database
Organism: Gymnogyps californianus

The compound results in increased expression of mRNA:
- ESR1, ESR2 (PMID 26372180)

Compound: Estradiol (MeSH D004958)
